The regulation of meiosis resumption by ARPP19 in Xenopus oocytes
The greatwall kinase is dominant over PKA in controlling the antagonistic function of ARPP19 in Xenopus oocytes. Aude-Isabelle Dupré, et al. Cell Cycle. 2017;16(15):1440-1452. PMC5553396, F7

Schematic representation of the regulation of meiosis resumption by ARPP19 in Xenopus oocytes. ARPP19 is phosphorylated by PKA at S109 in prophase-arrested oocytes. The molecular targets of the single S109-phosphorylated form of ARPP19 that are responsible for the prophase arrest are unknown. Our study shows that S109 phosphorylation does not prevent ARPP19 phosphorylation at S67 by Gwl. In response to progesterone, PKA activity drops down and consequently, ARPP19 is dephosphorylated at S109. This event unlocks a signaling pathway that generates a threshold activity of Cdk1. Once this starter amount of Cdk1 is formed, it induces Gwl activation that in turn phosphorylates ARPP19 at S67. As a consequence, PP2A-B55δ is inhibited and the MPF auto-amplification loop is launched. Moreover, ARPP19 is also re-phosphorylated at S109 by an unknown kinase distinct of PKA. This phosphorylation contributes to M-phase entry. Hence, the active form of ARPP19 that sustains Cdk1 activation does not only rely on phosphorylation at S67 as previously thought, but also on its concomitant phosphorylation at S109.

Automatic matches of the figure's words to Homo sapiens gene names (unchecked): MASTL, CDK1, PRKACG, ARPP19, PRKAR2B, PRKAR1B, PRKACA, PRKACB, PRKAR1A, PRKAR2A
